Regulated entity: PLXNA2
Type: protein
Organism: Homo sapiens
Identifier: O75051
Protein name: Plexin-A2

Curated causal relations that act on it:
1. SEMA3A (Semaphorin-3A) up-regulates PLXNA2 by binding.
  Evidence (PMID 10679438; Homo sapiens): Plexins form stable complexes with neuropilin-1 or -2.
2. SEMA3B (Semaphorin-3B) up-regulates the activity of PLXNA2 by binding.
  Evidence (PMID 25335892; Homo sapiens, endothelial cell, U-87MG cell): We provide evidence suggesting that, in endothelial cells and glioblastoma cells, plexin-A4 is a required component of both Sema3A and Sema3B receptor complexes and inhibition of its expression nullifies both Sema3A and Sema3B signaling. The specificity for Sema3A or Sema3B is determined by the presence of plexin-A1 in Sema3A receptors and plexin-A2 in Sema3B receptors, and silencing each abrogates signaling by the appropriate semaphorin.
3. SEMA3C (Semaphorin-3C) up-regulates the activity of PLXNA2 by binding.
  Evidence (PMID 19666519): Genes encoding the neurovascular guiding molecule semaphorin 3C (SEMA3C) and its receptor plexin A2 (PLXNA2) appear to be regulated directly by GATA6, and both GATA6 mutant proteins failed to transactivate these genes.
4. GATA6 (Transcription factor GATA-6) increases the expression of PLXNA2 by transcriptional regulation (indirect).
  Evidence (PMID 19666519): Genes encoding the neurovascular guiding molecule semaphorin 3C (SEMA3C) and its receptor plexin A2 (PLXNA2) appear to be regulated directly by GATA6, and both GATA6 mutant proteins failed to transactivate these genes.